hsa-miR-124-3p (part 2 of 2)
Homo sapiens, miRTarBase

Content: experimentally tested microRNA to target interactions; genes are those of the organism named

Tested and not found to be a functional target, continued:
- RACK1 (receptor for activated C kinase 1): Proteomics;Microarray; PMID 18668037
- RBPJ (recombination signal binding protein for immunoglobulin kappa J region): Proteomics;Microarray; PMID 18668037
- RCC1 (regulator of chromosome condensation 1): Proteomics;Microarray; PMID 18668037
- RCC2 (regulator of chromosome condensation 2): Proteomics;Microarray; PMID 18668037
- RFC3 (replication factor C subunit 3): Proteomics;Microarray; PMID 18668037
- RPRD1B (regulation of nuclear pre-mRNA domain containing 1B): Proteomics;Microarray; PMID 18668037
- SERPINH1 (serpin family H member 1): Proteomics;Microarray; PMID 18668037
- SHMT2 (serine hydroxymethyltransferase 2): Proteomics;Microarray; PMID 18668037
- SNRPB (small nuclear ribonucleoprotein polypeptides B and B1): Proteomics;Microarray; PMID 18668037
- SNRPD3 (small nuclear ribonucleoprotein D3 polypeptide): Proteomics;Microarray; PMID 18668037
- SNRPF (small nuclear ribonucleoprotein polypeptide F): Proteomics;Microarray; PMID 18668037
- SRSF3 (serine and arginine rich splicing factor 3): Proteomics;Microarray; PMID 18668037
- SRSF5 (serine and arginine rich splicing factor 5): Proteomics;Microarray; PMID 18668037
- TCOF1 (treacle ribosome biogenesis factor 1): Proteomics;Microarray; PMID 18668037
- THOC6 (THO complex subunit 6): Proteomics;Microarray; PMID 18668037
- TPM1 (tropomyosin 1): Proteomics;Microarray; PMID 18668037
- TRPC1 (transient receptor potential cation channel subfamily C member 1): Proteomics;Microarray; PMID 18668037
- TTLL3 (tubulin tyrosine ligase like 3): Proteomics;Microarray; PMID 18668037
- UTP25 (UTP25 small subunit processome component): Proteomics;Microarray; PMID 18668037
- WTAP (WT1 associated protein): Proteomics;Microarray; PMID 18668037
- ZBTB2 (zinc finger and BTB domain containing 2): Proteomics;Microarray; PMID 18668037

Weak evidence from CLASH, PMID 23622248 (2):
- GPX4 (glutathione peroxidase 4)
- HMGB3 (high mobility group box 3)

Weak evidence from ChIP-seq, Microarray, qRT-PCR, PMID 27167114 (1):
MYCN

Weak evidence from HITS-CLIP, PMID 19536157 (5):
HLA-E, SAMD4A, SNED1, DLEU1, B4GALNT3

Weak evidence from HITS-CLIP, PMID 21572407 (1):
- COL13A1 (collagen type XIII alpha 1 chain)

Weak evidence from HITS-CLIP, PMID 23313552 (6):
USP9Y EEIG2 PLLP MAN2B2 BAHD1 GARRE1

Weak evidence from HITS-CLIP, PMID 23824327 (12):
- GJD2 (gap junction protein delta 2)
- TMEM181 (transmembrane protein 181)
- ZBTB3 (zinc finger and BTB domain containing 3)
- MED28 (mediator complex subunit 28)
- BLOC1S5 (biogenesis of lysosomal organelles complex 1 subunit 5)
- WNT4 (Wnt family member 4)
- SOX9 (SRY-box transcription factor 9)
- PAK3 (p21 (RAC1) activated kinase 3)
- PSMB5 (proteasome 20S subunit beta 5)
- CD1D (CD1d molecule)
- UBXN2B (UBX domain protein 2B)
- ADRB3 (adrenoceptor beta 3)

Weak evidence from HITS-CLIP, PMID 27418678 (1):
- ARSD (arylsulfatase D)

Weak evidence from Microarray, Microarray;Other, PMID 15685193 (17):
- ACTR8 (actin related protein 8)
- AK2 (adenylate kinase 2)
- CPNE3 (copine 3)
- CREB3L2 (cAMP responsive element binding protein 3 like 2)
- DHCR24 (24-dehydrocholesterol reductase)
- EYA4 (EYA transcriptional coactivator and phosphatase 4)
- GNAI3 (G protein subunit alpha i3)
- HEBP2 (heme binding protein 2)
- MPHOSPH9 (M-phase phosphoprotein 9)
- NEK6 (NIMA related kinase 6)
- RARG (retinoic acid receptor gamma)
- RYK (receptor like tyrosine kinase)
- SWAP70 (switching B cell complex subunit SWAP70)
- TOM1L1 (target of myb1 like 1 membrane trafficking protein)
- TRIM29 (tripartite motif containing 29)
- TWIST2 (twist family bHLH transcription factor 2)
- USP48 (ubiquitin specific peptidase 48)

Weak evidence from Microarray, PMID 15685193 (107):
- TTC7A (tetratricopeptide repeat domain 7A)
- RBM47 (RNA binding motif protein 47)
- ARAF (A-Raf proto-oncogene, serine/threonine kinase)
- CHSY1 (chondroitin sulfate synthase 1)
- LITAF (lipopolysaccharide induced TNF factor)
- TLCD3A (TLC domain containing 3A)
- SLC50A1 (solute carrier family 50 member 1)
- TARBP1 (tRNA guanosine 2 -O-methyltransferase TARBP1)
- GMCL2 (germ cell-less 2, spermatogenesis associated)
- PGM1 (phosphoglucomutase 1)
- CERS2 (ceramide synthase 2)
- HTATIP2 (HIV-1 Tat interactive protein 2)
- CDCA7 (cell division cycle associated 7)
- SMAD5 (SMAD family member 5)
- LDLRAP1 (low density lipoprotein receptor adaptor protein 1)
- SLC17A5 (solute carrier family 17 member 5)
- TRIP11 (thyroid hormone receptor interactor 11)
- HADH (hydroxyacyl-CoA dehydrogenase)
- ANKRD27 (ankyrin repeat domain 27)
- MTMR6 (myotubularin related protein 6)
- NIBAN2 (niban apoptosis regulator 2)
- F11R (F11 receptor)
- CTDSP2 (CTD small phosphatase 2)
- SYNGR2 (synaptogyrin 2)
- TMBIM1 (transmembrane BAX inhibitor motif containing 1)
- PLOD3 (procollagen-lysine,2-oxoglutarate 5-dioxygenase 3)
- OSBPL8 (oxysterol binding protein like 8)
- LRRC1 (leucine rich repeat containing 1)
- ITPRID2 (ITPR interacting domain containing 2)
- DEPDC1 (DEP domain containing 1)
- SLC15A4 (solute carrier family 15 member 4)
- CDC14B (cell division cycle 14B)
- DVL2 (dishevelled segment polarity protein 2)
- STOM (stomatin)
- TMEM263 (transmembrane protein 263)
- APEX2 (apurinic/apyrimidinic endodeoxyribonuclease 2)
- FCHO2 (FCH and mu domain containing endocytic adaptor 2)
- CTNND1 (catenin delta 1)
- LIMCH1 (LIM and calponin homology domains 1)
- CD59 (CD59 molecule (CD59 blood group)): Proteomics;Microarray; PMID 18668037
- DNM2 (dynamin 2)
- GNG10 (G protein subunit gamma 10)
- SYPL1 (synaptophysin like 1)
- CHST14 (carbohydrate sulfotransferase 14)
- TNFRSF21 (TNF receptor superfamily member 21)
- ZBED3 (zinc finger BED-type containing 3)
- GTPBP8 (GTP binding protein 8)
- OAF (out at first homolog)
- TLN1 (talin 1)
- CDCA7L (cell division cycle associated 7 like)
- ZCCHC24 (zinc finger CCHC-type containing 24)
- DNAJC1 (DnaJ heat shock protein family (Hsp40) member C1)
- DRAM1 (DNA damage regulated autophagy modulator 1)
- MDFIC (MyoD family inhibitor domain containing)
- ALDH9A1 (aldehyde dehydrogenase 9 family member A1)
- IFRD2 (interferon related developmental regulator 2)
- TMEM109 (transmembrane protein 109)
- RASSF5 (Ras association domain family member 5)
- DFFB (DNA fragmentation factor subunit beta)
- CLDND1 (claudin domain containing 1)
- ARHGAP29 (Rho GTPase activating protein 29)
- NECAP2 (NECAP endocytosis associated 2)
- PARP16 (poly(ADP-ribose) polymerase family member 16)
- UHMK1 (U2AF homology motif kinase 1)
- ABHD5 (abhydrolase domain containing 5, lysophosphatidic acid acyltransferase)
- PODXL (podocalyxin like)
- TUBB6 (tubulin beta 6 class V)
- ECI2 (enoyl-CoA delta isomerase 2)
- NAA15 (N-alpha-acetyltransferase 15, NatA auxiliary subunit)
- RNPEPL1 (arginyl aminopeptidase like 1)
- DNAJC25 (DnaJ heat shock protein family (Hsp40) member C25)
- SP1 (Sp1 transcription factor)
- STX2 (syntaxin 2)
- SLC22A5 (solute carrier family 22 member 5)
- PTPN12 (protein tyrosine phosphatase non-receptor type 12)
- VPS37C (VPS37C subunit of ESCRT-I)
- DCTD (dCMP deaminase)
- SHC3 (SHC adaptor protein 3)
- SPDL1 (spindle apparatus coiled-coil protein 1)
- SLC30A7 (solute carrier family 30 member 7)
- PTTG1IP (PTTG1 interacting protein)
- CYP1B1 (cytochrome P450 family 1 subfamily B member 1)
- PHF19 (PHD finger protein 19)
- KANK1 (KN motif and ankyrin repeat domains 1)
- ENDOD1 (endonuclease domain containing 1)
- TJP2 (tight junction protein 2)
- ARHGEF1 (Rho guanine nucleotide exchange factor 1)
- ARPC1B (actin related protein 2/3 complex subunit 1B)
- PLP2 (proteolipid protein 2)
- GCA (grancalcin)
- POLR3G (RNA polymerase III subunit G)
- SACK1H (scaffolding CK1 anchoring protein H)
- TSKU (tsukushi, small leucine rich proteoglycan)
- ELOVL1 (ELOVL fatty acid elongase 1)
- TSC22D4 (TSC22 domain family member 4)
- ASPRV1 (aspartic peptidase retroviral like 1)
- GSN (gelsolin)
- ANXA8 (annexin A8)
- G3BP1 (G3BP stress granule assembly factor 1)
- SEC11A (SEC11 homolog A, signal peptidase complex subunit)
- SHLD2 (shieldin complex subunit 2)
- PGRMC2 (progesterone receptor membrane component 2)
- SLC25A30 (solute carrier family 25 member 30)
- RBMS1 (RNA binding motif single stranded interacting protein 1)
- NME4 (NME/NM23 nucleoside diphosphate kinase 4)
- SMCO4 (single-pass membrane protein with coiled-coil domains 4)
- AP1M2 (adaptor related protein complex 1 subunit mu 2)

Weak evidence from Microarray, PMID 18668037 (879):
- ASCC3
- RAB31
- GREM1
- RFFL
- AGTR2
- TOR3A
- NAA80
- ANKS6
- TP63 (tumor protein p63)
- PDAP1
- NTMT1
- TMEFF2
- ANKS1B
- ELF3
- RNF144B
- RUFY3
- SENP8 (SUMO peptidase family member, NEDD8 specific)
- CARNMT1
- ANKRD42
- WNT5B
- POGLUT1
- NR4A3
- ARMCX2
- PHETA2
- TSN
- EGR2
- TOMM34
- TMEM121
- SS18L2
- PGGT1B
- CRYBG1
- CFAP53
- USP47
- PLA2G4A
- EPB41L5
- MBD6
- SGMS1
- FSTL3
- TFEB
- NRG1
- IL11
- RFX2
- BCAP29
- PPRC1
- DIPK2A
- LDLRAD4
- TPST1
- RAD51
- LTA4H
- CD86
- FAM89A
- CA12
- STK26
- OCA2
- ERCC5
- TRAIP
- HLA-A
- SLC9A9
- MVB12A
- APPL2
- PEMT
- USP38 (ubiquitin specific peptidase 38)
- EVI5
- CNKSR3
- PTGES
- CDV3
- DBT
- WASF4P
- SLC26A2
- RAPGEF3
- KCNS3 (potassium voltage-gated channel modifier subfamily S member 3)
- C4BPB
- MAML1 (mastermind like transcriptional coactivator 1)
- LRRN1
- KIF26A
- MIEF1
- RHBDF1
- S1PR5
- FAM133A
- MAPKAPK3
- ARHGAP28
- ZMPSTE24
- RAB3IL1
- FLI1
- CBR3
- PTPRB (protein tyrosine phosphatase receptor type B)
- MINDY2
- AAMDC
- SEC22C
- GRAMD2B
- KIF7
- TMT1A
- DSEL
- FAM199X
- EOGT
- USP5
- PLA2G7
- AMMECR1
- MKX
- ACADL
- NT5C1B
- CC2D2A
- HSD17B2
- CCDC28A
- PRRX2
- PDGFC
- TRIM38
- KRT33A
- RAB2A (RAB2A, member RAS oncogene family)
- SLC66A3 (solute carrier family 66 member 3)
- PLXNA2
- OSBP
- LRIG1
- ARPP21
- SLC44A2
- PABIR2
- PCSK9
- DUS4L
- UNC5B
- B3GNT2
- TRIM4
- PTGS1
- CEP83
- TP53INP1
- MSRA (methionine sulfoxide reductase A)
- PTGS2
- ROR1
- MORC4
- KCNK2
- KCNK18
- SHE
- DUSP2
- RYR3
- GBP1
- FMOD
- LYSMD3 (LysM domain containing 3)
- SNX7
- EPGN
- PTPRJ
- CDCP1
- RPIA
- GXYLT1
- TGDS
- PLSCR4
- RASSF2
- RSAD1
- KIF13A
- COL4A4
- PPP1R3B
- SSNA1
- SNTA1 (syntrophin alpha 1)
- FBLIM1
- PLA2G4C
- RETREG1
- TGFB1I1
- RHOA
- IFIT3
- SDC4
- MTCH1
- CD2AP
- HOXC9
- SLC46A3
- GK5
- AMIGO2
- NPLOC4
- BICD2
- BABAM1
- ABHD4
- CABP1
- NNMT
- MALSU1
- SH3PXD2A
- ID2
- CPA6
- MIA2 (MIA SH3 domain ER export factor 2)
- RASSF1
- MVK
- C1orf122
- CYB5A
- NBL1
- SNX17
- TMEM102 (transmembrane protein 102)
- OTULINL
- RIBC2
- CCN5
- STK38L
- KCNK1
- GSTK1
- FAM177A1
- ICAM5
- KATNA1
- DDX3Y
- ARFIP1
- SLC25A39
- MAPK11
- SLC7A1 (solute carrier family 7 member 1)
- SLC25A16
- MFSD12
- TMEM54
- SLC75A1
- PAQR3
- GTF3C6
- PSG9
- LOXL1 (lysyl oxidase like 1)
- KIF16B
- SDF2L1
- CXXC1
- MSRB3
- ADARB1
- NCF2 (neutrophil cytosolic factor 2)
- CALCRL
- SH2D1B
- ID1
- STK38
- RHOV
- AIF1L
- MVD
- TPP1
- PXN (paxillin)
- RXYLT1
- PLEKHA1
- SLIRP-OT1
- BAG5
- GALNT7
- UBE2R2
- TTC8
- KCNC4
- SERPINB2
- IQCE
- COL8A2
- ZNF548
- ANO6 (anoctamin 6)
- DISP1
- BCL6
- FGFR1
- FMNL2
- DCAF16
- RAET1E (retinoic acid early transcript 1E)
- BTG3
- GDA
- NPR1
- ACADVL
- FOXF2
- CHSY3
- H6PD
- TMEM179B
- SLC29A1 (solute carrier family 29 member 1 (Augustine blood group))
- PLEKHB1
- TREX2
- TSEN54
- TM9SF3
- MFAP4
- EVI2A
- KAT2A
- RFWD3
- ABCG8
- ACOT11
- GPM6B
- IRAK3
- PSD4
- NSUN7
- FNDC3B
- SC5D
- GPR161
- SLC43A3
- SMPDL3A
- LRRFIP2
- ZHX3
- CTHRC1
- LAMA1
- NLRX1 (NLR family member X1)
- HRH1
- CABLES1
- KIF1B
- CRLF1
- FNDC4
- TUBA1A (tubulin alpha 1a)
- PLEKHA4
- FARP1
- LIMD2 (LIM domain containing 2)
- TSR2
- SCN3A
- ZNF451
- CCDC71 (coiled-coil domain containing 71)
- CAPN11
- STC2
- SLC1A4 (solute carrier family 1 member 4)
- ALG2
- FAR1
- FRMD6
- LNX2
- ZNF395
- LCLAT1
- P4HA3
- FHDC1
- ETNPPL
- HSD17B6
- OGFOD2
- LIN28A (lin-28 RNA binding posttranscriptional regulator A)
- SULT1E1
- TXLNA
- AFAP1L1
- IKBIP
- BARX1
- NRTN
- HMOX1 (heme oxygenase 1)
- C9orf85
- IL18R1
- VAMP8
- TNPO1
- AKT1S1
- DYNC2H1
- ICMT
- RASIP1
- ADAM15
- SEC24D
- LOXL4
- HSPB7
- MMP19
- FGF1
- PTPN9
- ADPRH
- CHCHD7
- F3
- MLLT3
- PLSCR3
- TCTA
- ITSN2
- C1orf198
- PRDM13 (PR/SET domain 13)
- MFSD1
- PLPP3
- LRP10
- ZNF655
- ABCC3
- DRD4
- IPCEF1
- ADAMTS1
- E2F5
- MALL
- RBM24
- GOLT1B
- PAPSS2
- TMED10
- HS2ST1
- SPTY2D1 (SPT2 chromatin protein domain containing 1)
- NEDD4
- MTUS2
- PRKCB
- KANSL2
- KIRREL2
- PDE3B
- DEFB118 (defensin beta 118)
- MTHFSD
- SACK1D
- SLC38A12
- TAX1BP3
- NEU4
- CYP2U1
- LIN7A
- CMTM7
- VKORC1 (vitamin K epoxide reductase complex subunit 1)
- AGTR1
- ATP8B3
- B4GALT5
- COL6A2
- RBBP9
- FBXO17
- CEPT1
- LAMB3 (laminin subunit beta 3)
- PHF7
- CDADC1
- DAPK1
- LIMD1
- QSOX1
- FAM120A
- SH2D3A
- KYAT3
- SNAI1
- SDCCAG8
- CEBPE
- PLEKHA7
- TNFRSF12A
- BLOC1S6
- ARMC1
- TPRA1 (transmembrane protein adipocyte associated 1)
- XRCC2
- FAM167A
- CDC42EP3
- PNP (purine nucleoside phosphorylase)
- IL1R1
- TMEM45A
- GGA2
- MAPK1IP1L (mitogen-activated protein kinase 1 interacting protein 1 like)
- PPARA
- CRTC3
- IGFBP4
- CLMP
- SQOR (sulfide quinone oxidoreductase)
- KIAA1217
- NID1
- CCN1 (cellular communication network factor 1)
- NXN
- GNA12
- HIPK3
- STX18 (syntaxin 18)
- SLC39A11 (solute carrier family 39 member 11)
- FRMD3
- VIT
- RANBP10
- ANKS3
- ACSL5
- TRPC6
- RIPK4
- SNX18
- MYO19
- REDIC1
- CENPQ
- BEX1
- POFUT1
- MFAP5
- RBPMS
- RNF141
- CXCL8
- TRPV3
- LYVE1
- RCC1L
- LCA5L
- CMTM3
- GDF10
- VPS4B
- ATOH8
- STX10
- SCAMP2
- MEPE
- SULF1
- BMP6
- MICAL2
- PSKH1
- PI4K2B (phosphatidylinositol 4-kinase type 2 beta)
- ANXA11
- RAB34
- NUFIP2
- PLEKHF2 (pleckstrin homology and FYVE domain containing 2)
- TMEM43 (transmembrane protein 43)
- UGT1A10
- ARHGAP22
- EFNA1
- SPATA9
- BIRC2
- LRRC4
- MAP3K8
- KLF9
- CKS2
- IGFBP1
- LRRC42
- LRRC58
- MDK
- LAMA4
- GPC1 (glypican 1)
- ZNHIT6
- PTPRZ1
- TMTC2
- IGFBP3
- SERTAD4
- HOXA3
- GAS6
- ADGRA1
- TSPAN6
- UNC79
- DDIAS
- CHST6
- COL4A1
- GINM1
- DCC
- STK36
- PNPLA2
- KIAA0930
- ID4
- NCAPH2
- TCF3
- RIN1
- GNRHR
- XBP1
- SPOCD1
- TNS4
- LAPTM4A
- SLC35F3
- JPT2
- TBX22
- THPO
- GATA6
- PRKAG1
- GCH1
- CAST
- PYCARD
- MXD4
- ABITRAM
- SBNO2
- SLC44A1
- CTSH
- ZWINT
- HAUS6
- KLF4
- TUBB2B
- CCDC68
- INF2
- TNFRSF11B
- FECH
- CPNE8
- GUK1
- SAMSN1
- CBX2
- CLIC3
- FAXDC2
- DACT1
- HCN2
- CARD14
- JAG2
- FCHSD2
- FBH1
- NFIA
- MRPS11
- KDSR
- CSPG4
- ERBB2
- E2F4
- LMAN2L
- HFM1
- AARS1
- CNN3
- L3HYPDH
- FAM76A
- BMPR1A
- CPOX
- ID3
- IFIT2 (interferon induced protein with tetratricopeptide repeats 2)
- CTDSPL (CTD small phosphatase like)
- SERTAD2 (SERTA domain containing 2)
- ANKRD36B
- DOK7 (docking protein 7)
- CCNA1
- ATG4A (autophagy related 4A cysteine peptidase)
- TMEM44 (transmembrane protein 44)
- HOXC4
- RIPOR2
- XKRX
- CTNS
- ELP2
- CAVIN3
- WASF2
- SERPINE1
- CALU
- MMP26
- CNOT11
- RAD51AP1 (RAD51 associated protein 1)
- SMIM12
- GAB3
- DENND2D
- MAP2K3
- NDE1
- DZIP1
- ZNF440
- DCAF5 (DDB1 and CUL4 associated factor 5)
- THAP2
- UMPS
- MTCL1
- ACP6
- MYH7B
- BDKRB1 (bradykinin receptor B1)
- NIBAN1
- CDH11
- PDPR
- C8orf33
- SNX12
- L1CAM
- ZDHHC14
- GNPDA1
- EIF4EBP1
- ECE1
- DGKA
- CCDC102B
- VNN2
- DPH5
- MICAL1
- LRRC15
- CDRT4
- TMEM248
- TIMP3
- SLC38A5
- LSM10
- RNFT1
- MLEC
- PPDPFL
- NLGN4Y
- DSCAML1
- PORCN (porcupine O-acyltransferase)
- PREB
- GMCL1
- SPRY2
- CA5B
- EEA1
- SH2B3
- CNNM2
- PARP9
- SLC25A36
- TPD52L2 (TPD52 like 2)
- ZNF410
- MYPN
- WIPF1
- GALNT3 (polypeptide N-acetylgalactosaminyltransferase 3)
- GMPR2
- DRG2
- SGK1
- ADAMTSL5
- SLC1A3 (solute carrier family 1 member 3)
- MOV10
- SLC39A3 (solute carrier family 39 member 3)
- BCL6B
- GIT2
- COL17A1
- TGM1
- MAP3K3
- EDN1
- SIX4
- RAB11FIP5
- POLA1
- NID2
- OASL (2'-5'-oligoadenylate synthetase like)
- DDIT4
- SLC31A2 (solute carrier family 31 member 2)
- ANGPTL7
- RUNX2
- RECK
- DNMBP
- RILPL2 (Rab interacting lysosomal protein like 2)
- NTF4
- SPTA1
- ESYT1
- PLEKHM2
- FAM171B
- VASN
- EMD
- FRMD8
- AK3
- MVP
- ZNF549
- TMED1
- CSGALNACT1
- AKAP4
- PHF21B
- PLXNB2
- VANGL1
- TYK2
- RAB38: Western blot, qRT-PCR, luciferase reporter assay; PMID 24875359
- TAF1A
- SLC35A2
- SLITRK4 (SLIT and NTRK like family member 4)
- ADCY6 (adenylate cyclase 6)
- FKBP14
- SHPK
- TRIM7
- PDSS1
- HKDC1
- SERPINB6
- CCDC142
- PLEKHG4
- ROBO3
- CHIC2
- MRPS12
- MESD
- PSG3
- LHX2
- PTH2R
- FTSJ1
- LSMEM2
- NUDT19
- CDH12 (cadherin 12)
- CRB1
- SNX16
- CDON
- SLC35G1
- IL7 (interleukin 7)
- MAP3K4 (mitogen-activated protein kinase kinase kinase 4)
- TMEM156
- EMP1 (epithelial membrane protein 1)
- RHBDL2
- SLC38A2
- GRM1
- RPL23
- CAMP
- PECR (peroxisomal trans-2-enoyl-CoA reductase)
- AHRR
- TPCN2
- FLG
- ICE2
- SHLD2P1
- TRIM37
- KDELR2
- TMED9
- NRF1 (nuclear respiratory factor 1)
- FAM171A1 (family with sequence similarity 171 member A1)
- ROM1
- MAD2L2
- ESYT2
- SMPD4
- CMTM4
- ACAT2 (acetyl-CoA acetyltransferase 2)
- SKIL
- IMPACT (impact RWD domain protein)
- ZFYVE26
- RIPOR3
- LRRC8C
- KLF2
- GABBR2
- DISC1
- MARCHF11
- ITPRIP
- TUBE1
- NASP (nuclear autoantigenic sperm protein)
- BRWD1
- TWSG1
- SULT1B1
- EYS
- USH2A
- IL27RA
- METAP2
- SLC22A3
- PIK3C2A
- TAFA2
- CXCL1
- SECTM1
- TMEM41A
- PRB2
- RPP25L
- CDO1
- MAP3K7CL
- DPYD
- TUB
- CALR
- SYNC
- MAP3K21
- ECE2
- MKLN1
- CAPRIN2
- KLHL14
- PRPS1
- PTP4A1 (protein tyrosine phosphatase 4A1)
- SAMD11
- CCDC39 (coiled-coil domain 39 molecular ruler complex subunit)
- POC1B
- TMEM161A
- PPP2R1B
- F13B
- IL6
- AVEN
- ANXA6
- DDX19A
- ATP8B2
- ZFP36L2
- CCM2L
- ADCY9
- CABP7
- C6orf89
- PARP14
- HMGN4
- NKAP (NFKB activating protein)
- MRPL49
- CCDC121
- PTP4A2
- EML1
- IFI44L
- GCSAML
- HTRA3 (HtrA serine peptidase 3)
- DHRS1
- KLHL24
- TMEM184B
- LPP
- ZNF420
- EPDR1
- MAN2A1
- SEC14L3
- NR4A1
- RBCK1
- ERF
- TGOLN2
- PRSS50
- TRPS1
- TBXA2R (thromboxane A2 receptor)
- CCT5
- ANO1
- DBNL
- LRRC2
- IGFN1
- RAB8A
- MOBP
- FGFBP1
- RXFP1
- GPALPP1
- ASCC2
- ABT1
- FCF1
- BTC
- ITGA3
- YKT6 (YKT6 vesicular SNARE protein)
- S100G
- SGSM3
- TBX2
- TUBB4A
- GFPT2 (glutamine--fructose-6-phosphate transaminase 2)
- ATRIP
- SLC26A4
- ZBTB6
- PHACTR2
- NUPR1
- ASPN
- CLN5
- CEMIP
- SOS2
- THEM6
- LGR5
- CSTF3
- IQCK
- LAMP2
- SLC13A2
- ABRAXAS2
- HS1BP3
- PGM2
- PUS1
- TLR3
- CCDC3
- FPGS
- IVD
- PTPN11
- PEX16
- POPDC1
- DHRS3
- MAPKAPK2 (MAPK activated protein kinase 2)
- EREG
- CPM
- DENND6A
- DNAH5
- PALLD
- HEATR5A (HEAT repeat containing 5A)
- SLC2A4RG
- TNFRSF25
- PIWIL4
- STT3A (STT3 oligosaccharyltransferase complex catalytic subunit A)
- S100A2
- JADE1
- RRP15
- RFT1
- NEK9
- PTK7
- ANGPTL4
- ADCY3
- IKBKE
- FBXL18
- NSMAF
- GPX7
- TMEM128
- CACUL1
- TMEM79
- SYNJ2BP
- TUBA3D (tubulin alpha 3d)
- LDLR
- NUB1
- GLMP
- SHC1
- STAT5A
- ZNF483
- RPS6KA4
- UNC5D
- FGF5
- CHRDL1
- PUS3
- CYBRD1
- TRIM65
- SLC16A6

Weak evidence from Microarray, qRT-PCR, PMID 16549876 (5):
ACAA2, ATP6V0E1, CD164, SERP1, VAMP3

Weak evidence from Microarray, qRT-PCR, qRT-PCR;Other, PMID 16549876 (6):
ELOVL5, GAS2L1, MAGT1, RAVER2, SUCLG2, SURF4

Weak evidence from PAR-CLIP, PMID 20371350 (35):
- ANP32E (acidic nuclear phosphoprotein 32 family member E)
- ARL5B (ARF like GTPase 5B)
- CHEK2 (checkpoint kinase 2)
- CREBRF (CREB3 regulatory factor)
- DDI2 (DDI proteasomal shuttling factor 2)
- DGAT2 (diacylglycerol O-acyltransferase 2)
- GALNT4 (polypeptide N-acetylgalactosaminyltransferase 4)
- GPATCH8 (G-patch domain containing 8)
- GTF2E1 (general transcription factor IIE subunit 1)
- INO80D (INO80 complex subunit D)
- KAT7 (lysine acetyltransferase 7)
- KLHL28 (kelch like family member 28)
- KLHL42 (kelch like family member 42)
- LPCAT3 (lysophosphatidylcholine acyltransferase 3)
- NBPF12 (NBPF member 12)
- NCMAP (non-compact myelin associated protein)
- OTUD1 (OTU deubiquitinase 1)
- PCCB (propionyl-CoA carboxylase subunit beta)
- POC1B-GALNT4 (POC1B-GALNT4 readthrough)
- PTPN14 (protein tyrosine phosphatase non-receptor type 14)
- RO60 (Ro60, Y RNA binding protein)
- RPL19 (ribosomal protein L19)
- SCAMP4 (secretory carrier membrane protein 4)
- SDE2 (spliceosome associated SDE2)
- SERTAD3 (SERTA domain containing 3)
- SFT2D3 (SFT2 domain containing 3)
- SLC31A1 (solute carrier family 31 member 1)
- SNTB2 (syntrophin beta 2)
- SNX13 (sorting nexin 13)
- SPRTN (SprT-like N-terminal domain)
- TMED5 (transmembrane p24 trafficking protein 5)
- TSHZ1 (teashirt zinc finger homeobox 1)
- ZFP36L1 (ZFP36 like 1 zinc finger CCCH-type)
- ZNF678 (zinc finger protein 678)
- ZXDA (zinc finger X-linked duplicated A)

Weak evidence from PAR-CLIP, PMID 21572407 (7):
- ARHGEF26 (Rho guanine nucleotide exchange factor 26)
- EFCAB14 (EF-hand calcium binding domain 14)
- FBXO28 (F-box protein 28)
- HOXB3 (homeobox B3)
- IFNAR2 (interferon alpha and beta receptor subunit 2)
- ZNF460 (zinc finger protein 460)
- ZNF507 (zinc finger protein 507)

Weak evidence from PAR-CLIP, PMID 22012620 (4):
HEPHL1 PKP1 TYRP1 ZNF626

Weak evidence from PAR-CLIP, PMID 22100165 (4):
RAB3GAP1, TNRC6B, HDLBP, ALG14

Weak evidence from PAR-CLIP, PMID 22291592 (2):
LRRC40, SLC71A1

Weak evidence from PAR-CLIP, PMID 23446348 (3):
- ZNF772 (zinc finger protein 772)
- MYLIP (myosin regulatory light chain interacting protein)
- ACTB (actin beta)

Weak evidence from PAR-CLIP, PMID 23592263 (19):
- ARHGAP1 (Rho GTPase activating protein 1)
- COMMD5 (COMM domain containing 5)
- CTC1 (CST telomere replication complex component 1)
- DDX52 (DExD-box helicase 52)
- EPHA2 (EPH receptor A2)
- GAN (gigaxonin)
- MANBAL (mannosidase beta like)
- PANK2 (pantothenate kinase 2)
- PLIN3 (perilipin 3)
- PRR14L (proline rich 14 like)
- QRFPR (pyroglutamylated RFamide peptide receptor)
- RNF41 (ring finger protein 41)
- SLC71A2 (solute carrier family 71 member 2)
- SRP9 (signal recognition particle 9)
- TADA2B (transcriptional adaptor 2B)
- TIPIN (TIMELESS interacting protein)
- ZBTB35 (zinc finger and BTB domain containing 35)
- ZFP69B (ZFP69 zinc finger protein B)
- ZXDB (zinc finger X-linked duplicated B)

Weak evidence from PAR-CLIP, PMID 26701625 (4):
CTXN1 MLLT1 STK35 ZBTB37

Weak evidence from PAR-CLIP, PMID 27292025 (7):
CDKN1A, GNL3L, MAGEA12, RMDN1, SMU1, VDR, ZCCHC4

Weak evidence from Proteomics, PMID 18668037 (18):
ACTR5, ARPC5L, EIF2AK2, EIF3L, FXR1, HADHB, KIF20A, MPRIP, NFIC, NTHL1, NUP50, PHF6, POP5, RPS15, SAMD10, TRIP12, WRAP53, YBX3

Weak evidence from Proteomics;Microarray, PMID 18668037 (133):
RAVER1, TIMM13, PABPC4, ENAH, LLPH, ANXA5, QKI, CUX2, CKAP4, DCTN3, IGFBP7, PDLIM7, INA, MUC1, CAPRIN1, KIF2C, PGM5, ANAPC7, TOPBP1, DCUN1D5, FRAS1, MAZ, PHC2, ZNF740, CTNNB1,
EHD2, MCAM, GPATCH4, EIF3M, PICALM, PBX1, TIMM8B, DDX3X, MOGS, EFHD2, TEAD1, DHX33, DSG2, ALDH3B2, FLII, CD55, HELLS, ADD3, FOXRED2, CDKN2A, MPHOSPH10, AHNAK2, SLU7, CAVIN1, BEND3,
KDM2A, CDC27, SYNE1, SNX9, PARN, ATXN2L, COL1A1, ANAPC4, KANK2, NPM3, SEPTIN9, POLR2B, GRSF1, PRPH, NFIB, FHL2, YBX1, NOSIP, SPIN1, NFIX, NOL8, DDX51, TRIM25, AATF, ANPEP,
PIAS1, RBM28, SEPTIN2, SCAF11, RIOX2, GOLGA7, RHOC, SNAP23, LIN7C, BCCIP, COL12A1, AFDN, GNB4, CCAR2, DDX6, CLTA, PLOD1, JUP, RFX1, AURKB, SMARCA2, G3BP2, LARP1, ANAPC5, USP10,
DNM3, PPAN, PCLAF, NT5E, EIF3B, PES1, SP3, NOC3L, PPIF, KRI1, LMNB1, POLR2L, RRAS2, DDX50, HADHA, PTBP3, SRBD1, COLGALT1, NOL10, ABCF2, BABAM2, ALDH18A1, PSME3, TFB2M, NGDN,
PACSIN3, CORO2A, PCNA, TERF2, EIF4E, AURKA, SPIN3, ATAD3A

Weak evidence from qRT-PCR, PMID 19131573 (1):
- TSC22D3 (TSC22 domain family member 3)
